Organism: Homo sapiens

Regulation collected from pathway and interaction resources:
1. CSNK2A1 (Casein kinase II subunit alpha) acts on [this gene product] [ACSN, HuRI; PMID 15367661, 20558317, 20976471]
2. PHF12 (PHD finger protein 12) activates [this gene product] [SIGNOR; PMID 11390640]
3. Signalling regulators without a cited paper, each activates [this gene product]: CSNK1A1, FZD1, HDAC1, LRP6, WNT1 [Wang]
4. Signalling regulators without a cited paper, each inhibits [this gene product]: HDAC9, NLK [Wang]
5. Binding partners, no direction known: ABI2 [HuRI, InnateDB, IntAct; PMID 25416956, 29892012]; AIRIM [HuRI, InnateDB; PMID 25416956]; AR [CancerCellMap, Cui2007, HPRD, Lit-BM-17, NetPath, SPIKE, Wang; PMID 11416139, 16713569]; ATN1 [HPRD, SPIKE; PMID 16713569]; BAHD1 [HuRI, InnateDB; PMID 25416956]; BHLHE40 [HuRI, InnateDB; PMID 25416956]; BIRC7 [HuRI, InnateDB, IntAct; PMID 25416956, 31515488]; BYSL [HuRI, InnateDB, IntAct; PMID 25416956, 27107012, 32296183]; C1orf94 [HuRI, InnateDB; PMID 25416956]; CARD9 [InnateDB, IntAct; PMID 25416956, 31515488]; CCL7 [HPRD, SPIKE; PMID 16169070, 16713569]; CCNO [HINT, HuRI; PMID 33961781]; CIB3 [HuRI, InnateDB; PMID 25416956]; CPSF7 [HuRI, InnateDB; PMID 25416956]; CRACR2A [HuRI, IntAct; PMID 25416956, 31515488]; CRX [HuRI, InnateDB; PMID 25416956]; DDX6 [HuRI, InnateDB; PMID 25416956]; EAF1 [InnateDB, IntAct; PMID 25416956, 32814053]; FAM124B [HuRI, InnateDB; PMID 25416956]; FOXP2 [HuRI, InnateDB; PMID 25416956]; FRS3 [HuRI, InnateDB; PMID 25416956]; FSD2 [HuRI, InnateDB, IntAct; PMID 25416956, 31515488]; GABARAP [HPRD, SPIKE; PMID 16169070, 16713569]; GFI1B [HPRD, SPIKE; PMID 16713569]; GOLGA2 [InnateDB, IntAct; PMID 25416956, 27107012, 32296183]; GORASP2 [HuRI, InnateDB, IntAct; PMID 25416956, 29892012]; GTF2E1 [HPRD, SPIKE; PMID 11416139, 16713569]; HELT [HuRI, IntAct; PMID 32296183]; HGS [HINT, HuRI, IntAct; PMID 26871637, 32296183]; HMGB1 [HPRD, SPIKE; PMID 11748221, 16713569]
6. Binding partners, no direction known: HNRNPF [HuRI, InnateDB; PMID 25416956]; HOMEZ [HuRI, InnateDB; PMID 25416956]; IKZF3 [HuRI, InnateDB, IntAct; PMID 25416956, 27107012, 32296183]; KANK2 [HuRI, InnateDB; PMID 25416956]; KIFC3 [HuRI, InnateDB; PMID 25416956]; KRT31 [HINT, InnateDB; PMID 36949045, 25416956]; KRT40 [HuRI, InnateDB; PMID 25416956]; KRTAP10-8 [HuRI, InnateDB; PMID 25416956]; LDOC1 [HuRI, InnateDB; PMID 25416956]; LMO2 [HuRI, InnateDB; PMID 25416956]; LMO4 [HuRI, InnateDB; PMID 25416956]; MAGOHB [HuRI, InnateDB; PMID 25416956]; MAPK14 [SPIKE; PMID 20936779]; MED31 [HPRD, SPIKE; PMID 16169070, 16713569]; MFAP1 [HuRI, InnateDB; PMID 25416956]; MKRN3 [HuRI, IntAct; PMID 27107012, 32296183]; MLH1 [HINT, HuRI; PMID 27229929]; MLX [HuRI, InnateDB, IntAct; PMID 25416956, 31515488]; MTUS2 [HuRI, InnateDB, IntAct; PMID 25416956, 27107012, 32296183]; NAB2 [HuRI, InnateDB; PMID 25416956]; NEK6 [HuRI, InnateDB; PMID 25416956]; NOTCH2NLA [HuRI, InnateDB; PMID 25416956]; NTAQ1 [HuRI, IntAct; PMID 27107012, 32296183]; NUDT22 [HuRI, InnateDB, IntAct; PMID 25416956, 31515488]; OLIG3 [HuRI, InnateDB; PMID 25416956]; OSGIN1 [HuRI, InnateDB; PMID 25416956]; PARVG [HuRI, InnateDB, IntAct; PMID 25416956, 27107012, 32296183]; PRKAA2 [HuRI, InnateDB; PMID 25416956]; PRKAB2 [HuRI, IntAct; PMID 27107012, 32296183]; PROP1 [HINT, HuRI; PMID 23732115]
7. Binding partners, no direction known: PRPF31 [HINT, HuRI, InnateDB, IntAct; PMID 25910212, 25416956, 27107012, 32296183]; PRR3 [HuRI, InnateDB; PMID 25416956]; PTRH2 [HINT, HPRD, IntAct, Lit-BM-17; PMID 15006356, 22952044]; RBPMS [HuRI, InnateDB, IntAct; PMID 25416956, 27107012, 32296183]; RIPPLY1 [HINT, HuRI; PMID 33961781]; RPL18A [HPRD, SPIKE; PMID 16169070, 16713569]; SCNM1 [HuRI, InnateDB, IntAct; PMID 25416956, 27107012, 32296183]; SH3GL3 [HPRD, SPIKE; PMID 16169070, 16713569]; SIX1 [HINT, HPRD, HuRI, InnateDB, IntAct, SPIKE; PMID 12441302, 25910212, 25416956, 32296183, 16713569]; SIX2 [HINT, HPRD, HuRI, SPIKE; PMID 12441302, 16713569]; SMAD3 [HINT, InnateDB, IntAct; PMID 25910212, 25416956, 31515488]; SMAD4 [HuRI, Wang]; SMARCB1 [HINT, HuRI; PMID 27229929]; SNCAIP [HPRD, SPIKE; PMID 16169070, 16713569]; SNRPC [HuRI, InnateDB; PMID 25416956]; SOX5 [HuRI, InnateDB, IntAct; PMID 25416956]; STX11 [HuRI, InnateDB; PMID 25416956]; TCF4 [InnateDB, Wang; PMID 25416956]; TLE1 [HINT, IntAct, SPIKE, Wang; PMID 17353931, 33961781, 17145710]; TLE3 [HINT, SPIKE; PMID 17353931, 33961781, 17145710]; [this gene product] [BioGRID, HINT, HuRI, IntAct; PMID 11266540, 27107012, 32296183]; TRAF1 [HuRI, InnateDB, IntAct; PMID 25416956, 27107012, 32296183]; TRIM26 [HuRI, InnateDB; PMID 25416956]; TRIM27 [InnateDB, IntAct; PMID 25416956, 31515488]; TRIM41 [HuRI, InnateDB; PMID 25416956]; U2AF2 [HuRI, InnateDB; PMID 25416956]; VPS37B [HuRI, InnateDB; PMID 25416956]; VPS37C [HuRI, InnateDB; PMID 25416956]; ZBTB24 [HuRI, InnateDB; PMID 25416956]; ZGPAT [HINT, HuRI, InnateDB, IntAct; PMID 26871637, 25416956, 31515488, 32296183]

Intercellular roles and location: intracellular
NetPath pathways: Androgen receptor (AR)

Target: TLE5
Identifier: Q08117
Protein name: TLE family member 5